Reaction: 2-Oxo-carboxylates + NH4(+) + 2 e(-) = D-Amino-Acids + H2O
Not balanced or not checked.
Compounds:
- 2-Oxo-carboxylates (MNXM481104; seedM:cpd21904), C2O3*, charge -1, SMILES [*]C(=O)C(=O)[O-]
- NH4(+) (MNXM729302; chebi:28938), H4N, charge 1, SMILES [H][N+]([H])([H])[H]
- e(-) (MNXM861; chebi:10545)
- D-Amino-Acids (MNXM507461; seedM:cpd26810), C2H4NO2*, charge 0, SMILES [*][C@@H]([NH3+])C(=O)[O-]
- H2O (WATER; mnx:WATER), H2O, charge 0, SMILES [H]O[H]

The same reaction in each source database:
- ModelSEED: NH3 + 2 H+ + 2 e- + 2-Oxo-carboxylates = H2O + D-Amino-Acids

Names: RXN0-6678.c

Source identifiers: ModelSEED rxn26442
MetaNetX MNXR177748
